A compound (part 4 of 4)

Reactions
  beta-Citronellol + NAD+ <=> (R)-(+)-Citronellal + this compound + H+ (R10125, EC 1.1.1.-)
  (-)-Citronellol + NAD+ <=> (S)-(-)-Citronellal + this compound + H+ (R10126, EC 1.1.1.-)
  Chanoclavine-I + NAD+ <=> Chanoclavine-I aldehyde + this compound + H+ (R10128, EC 1.1.1.332)
  Secoisolariciresinol + 2 NAD+ <=> Matairesinol + 2 this compound + 2 H+ (R10129, EC 1.1.1.331)
  3,3'-Bipyridine-2,2',5,5',6,6'-hexol + NAD+ <=> Blue pigment + this compound + H+ (R10131, EC 1.1.1.328)
  UDP-N-acetyl-2-amino-2-deoxy-D-glucuronate + NAD+ <=> UDP-2-acetamido-2-deoxy-alpha-D-ribo-hex-3-uluronate + this compound + H+ (R10140, EC 1.1.1.335)
  Sulfite + 3 this compound + 3 H+ <=> Hydrogen sulfide + 3 NAD+ + 3 H2O (R10146)
  1-Deoxy-11beta-hydroxypentalenate + NAD+ <=> 1-Deoxy-11-oxopentalenate + this compound + H+ (R10156, EC 1.1.1.340)
  Propanoyl-CoA + NAD+ <=> Propenoyl-CoA + this compound + H+ (R10161, EC 1.3.1.95)
  Festuclavine + NAD+ <=> 6,8-Dimethyl-6,7-didehydroergoline + this compound + H+ (R10163, EC 1.5.1.44)
  (S)-2-Hydroxyacid + NAD+ <=> 2-Oxo acid + this compound + H+ (R10189, EC 1.1.1.337, 1.1.1.375)
  dTDP-6-deoxy-beta-L-talose + NAD+ <=> dTDP-4-dehydro-beta-L-rhamnose + this compound + H+ (R10190, EC 1.1.1.339, 1.1.1.344)
  Furfural + this compound + H+ <=> Furfuryl alcohol + NAD+ (R10217, EC 1.1.1.-)
  5-Hydroxymethyl-2-furaldehyde + this compound + H+ <=> 5-Hydroxymethylfurfuryl alcohol + NAD+ (R10218, EC 1.1.1.-)
  6-Phospho-D-gluconate + NAD+ <=> D-Ribulose 5-phosphate + CO2 + this compound + H+ (R10221, EC 1.1.1.343, 1.1.1.351)
  (R)-2-Hydroxyacid + NAD+ <=> 2-Oxo acid + this compound + H+ (R10222, EC 1.1.1.345)
  ADP + (6S)-6beta-Hydroxy-1,4,5,6-tetrahydronicotinamide-adenine dinucleotide <=> AMP + Orthophosphate + this compound (R10267, EC 4.2.1.136)
  S-(Hydroxymethyl)mycothiol + NAD+ + H2O <=> Formate + Mycothiol + this compound + H+ (R10301, EC 1.1.1.306)
  Geraniol + NAD+ <=> Geranial + this compound + H+ (R10308, EC 1.1.1.347)
  (1'S,5'S)-5'-Hydroxyaverantin + NAD+ <=> 5'-Oxoaverantin + this compound + H+ (R10310, EC 1.1.1.352)
  (1'S,5'R)-5'-Hydroxyaverantin + NAD+ <=> 5'-Oxoaverantin + this compound + H+ (R10311, EC 1.1.1.352)
  2,3-Bis-(O-phytanyl)-sn-glycerol 1-phosphate + 8 NAD+ <=> 2,3-Bis-(O-geranylgeranyl)-sn-glycerol 1-phosphate + 8 this compound + 8 H+ (R10325, EC 1.3.1.101)
  5,6,7,8-Tetrahydromethanopterin + NAD+ <=> 7,8-Dihydromethanopterin + this compound + H+ (R10332, EC 1.5.1.47)
  (2E,6E)-Farnesol + NAD+ <=> 2-trans,6-trans-Farnesal + this compound + H+ (R10412, EC 1.1.1.354)
  Hydrogen sulfide + NAD+ <=> Sulfur + this compound + H+ (R10419, EC 1.8.1.18)
  GDP-beta-L-colitose + NAD+ <=> GDP-4-dehydro-3,6-dideoxy-alpha-D-mannose + this compound + H+ (R10420, EC 1.1.1.356)
  3alpha-Hydroxysteroid + NAD+ <=> 3-Oxosteroid + this compound + H+ (R10422, EC 1.1.1.213, 1.1.1.357)
  Aldopyranose + NAD+ <=> Aldono-1,5-lactone + this compound + H+ (R10428, EC 1.1.1.359)
  dTDP-4-oxo-5-C-methyl-L-rhamnose + this compound + H+ <=> dTDP-5-dimethyl-L-lyxose + NAD+ (R10459, EC 1.1.1.-)
  2-Heptyl-4(1H)-quinolone + this compound + H+ + Oxygen <=> 2-Heptyl-3-hydroxy-quinolone + NAD+ + H2O (R10467, EC 1.14.13.182)
  3-Benzylmalic acid + NAD+ <=> 2-Oxo-4-phenylbutyric acid + CO2 + this compound + H+ (R10502, EC 1.1.1.-)
  meso-2,3-Butanediol + NAD+ <=> (S)-Acetoin + this compound + H+ (R10504, EC 1.1.1.-)
  meso-2,3-Butanediol + NAD+ <=> (R)-Acetoin + this compound + H+ (R10505, EC 1.1.1.-)
  2 this compound + 2 H+ + Oxygen <=> 2 NAD+ + 2 H2O (R10517, EC 1.6.3.2, 1.6.3.4)
  D-Glucose 6-phosphate + NAD+ <=> 3-Dehydro-D-glucose 6-phosphate + this compound + H+ (R10519, EC 1.1.1.361)
  D-Glucose 6-phosphate + NAD+ <=> D-Glucono-1,5-lactone 6-phosphate + this compound + H+ (R10520, EC 1.1.1.363, 1.1.1.388)
  L-Galactonate + NAD+ <=> D-Galacturonate + this compound + H+ (R10565, EC 1.1.1.-)
  2-Dehydro-3-deoxy-L-fuconate + NAD+ <=> 2,4-Diketo-3-deoxy-L-fuconate + this compound + H+ (R10690, EC 1.1.1.434, 1.1.1.-)
  Propane + this compound + H+ + Oxygen <=> Propan-2-ol + NAD+ + H2O (R10702, EC 1.14.13.227)
  Propan-2-ol + NAD+ <=> Acetone + this compound + H+ (R10703, EC 1.1.1.-)
  (S)-Lactaldehyde + NAD+ <=> Methylglyoxal + this compound + H+ (R10715, EC 1.1.1.6)
  Propane-1,2-diol + NAD+ <=> Hydroxyacetone + this compound + H+ (R10717, EC 1.1.1.6)
  Methylglyoxal + this compound + H+ <=> Hydroxyacetone + NAD+ (R10718, EC 1.1.1.-)
  (2S)-2,3-Dihydroxypropane-1-sulfonate + NAD+ <=> (2S)-3-Sulfolactaldehyde + this compound + H+ (R10719, EC 1.1.1.373)
  3-Hexenal + this compound + H+ <=> 3-Hexenol + NAD+ (R10783, EC 1.1.1.1)
  UDP-N-acetyl-alpha-D-glucosamine + NAD+ <=> UDP-2-acetamido-3-dehydro-2-deoxy-alpha-D-glucopyranose + this compound + H+ (R10785, EC 1.1.1.374)
  L-Ornithine + this compound + H+ + Oxygen <=> N5-Hydroxy-L-ornithine + NAD+ + H2O (R10790, EC 1.14.13.196)
  Dihydrosanguinarine + NAD+ <=> Sanguinarine + this compound + H+ (R10798, EC 1.3.1.107)
  Dihydrochelirubine + NAD+ <=> Chelirubine + this compound + H+ (R10800, EC 1.3.1.107)
  D-Galacturonate + NAD+ <=> D-Galactaro-1,5-lactone + this compound + H+ (R10841, EC 1.1.1.203)
  D-Glucuronate + NAD+ <=> D-Glucaro-1,5-lactone + this compound + H+ (R10842, EC 1.1.1.203)
  L-Gulonate + NAD+ <=> D-Fructuronate + this compound + H+ (R10848, EC 1.1.1.380)
  D-Glyceraldehyde 3-phosphate + NAD+ + H2O <=> 3-Phospho-D-glycerate + this compound + H+ (R10860, EC 1.2.1.90)
  3,6-Anhydro-alpha-L-galactopyranose + NAD+ + H2O <=> 3,6-Anhydro-L-galactonate + this compound + H+ (R10861, EC 1.2.1.92)
  beta-D-Glucose 6-phosphate + NAD+ <=> D-Glucono-1,5-lactone 6-phosphate + this compound + H+ (R10907, EC 1.1.1.363, 1.1.1.388)
  (R)-2,3-Dihydroxy-3-methylbutanoate + NAD+ <=> (S)-2-Acetolactate + this compound + H+ (R10916, EC 1.1.1.382, 1.1.1.383)
  L-Dihydroanticapsin + NAD+ <=> L-Anticapsin + this compound + H+ (R10917, EC 1.1.1.385)
  (R)-Ipsdienol + NAD+ <=> Ipsdienone + this compound + H+ (R10918, EC 1.1.1.386)
  5-Hydroxypentanoate + NAD+ <=> 5-Oxopentanoate + this compound + H+ (R10981, EC 1.1.1.-)
  L-Serine + NAD+ <=> 2-Aminomalonate semialdehyde + this compound + H+ (R10985, EC 1.1.1.387)
  L-Serine + NAD+ <=> Aminoacetaldehyde + CO2 + this compound + H+ (R10986, EC 1.1.1.387)
  L-Rhamnose + NAD+ <=> L-Rhamnono-1,4-lactone + this compound + H+ (R10995, EC 1.1.1.378)
  Cholesterol + Oxygen + this compound + H+ <=> 7-Dehydrocholesterol + NAD+ + 2 H2O (R11007, EC 1.14.19.21)
  (R)-5,6-Dihydrothymine + NAD+ <=> Thymine + this compound + H+ (R11026, EC 1.3.1.1)
  5-Guanidino-2-oxopentanoate + this compound + H+ + Ammonia <=> L-Arginine + NAD+ + H2O (R11031, EC 1.4.1.25)
  2-Dehydro-3-deoxy-L-galactonate + NAD+ <=> (4S)-4,6-Dihydroxy-2,5-dioxohexanoate + this compound + H+ (R11035, EC 1.1.1.389)
  Sulfoquinovose + NAD+ <=> 6-Deoxy-6-sulfo-D-glucono-1,5-lactone + this compound + H+ (R11036, EC 1.1.1.390)
  2-Hydroxybenzoyl-CoA + this compound + H+ + Oxygen <=> Gentisyl-CoA + NAD+ + H2O (R11056, EC 1.14.13.209)
  (3E)-3-[(1R,5R,6S)-5-Hydroxy-7-oxabicyclo[4.1.0]heptan-2-ylidene]-2-oxopropanoate + this compound + H+ <=> 3-[(1R,2S,5R,6S)-5-Hydroxy-7-oxabicyclo[4.1.0]heptan-2-yl]-2-oxopropanoate + NAD+ (R11067)
  2,6-Dichloro-p-benzoquinone + this compound + H+ <=> 2,6-Dichlorohydroquinone + NAD+ (R11091)
  2,5-Dichloro-p-benzoquinone + this compound + H+ <=> 2,5-Dichlorohydroquinone + NAD+ (R11092)
  5-Chloro-2-hydroxy-p-benzoquinone + this compound + H+ <=> 5-Chloro-1,2,4-trihydroxybenzene + NAD+ (R11093)
  this compound + H2O <=> AMP + NMNH (R11104, EC 3.6.1.22)
  Chromopyrrolate + 2 Oxygen + 2 this compound + 3 H+ <=> K-252c + 2 CO2 + 3 H2O + 2 NAD+ (R11121, EC 1.13.12.-)
  Isolithocholate + NAD+ <=> 3-Oxo-5beta-cholanate + this compound + H+ (R11144, EC 1.1.1.391)
  3,4-Dihydroxy-2-methy-4-[(2E,6E)-farnesyl]-3,4-dihydroquinoline 1-oxide + NAD+ <=> 4-Hydroxy-2-methyl-3-oxo-4-[(2E,6E)-farnesyl]-3,4-dihydroquinoline 1-oxide + this compound + H+ (R11147, EC 1.1.1.394)
  Aurachin B + NAD+ + H2O <=> 4-Hydroxy-2-methyl-3-oxo-4-[(2E,6E)-farnesyl]-3,4-dihydroquinoline 1-oxide + this compound + H+ (R11149, EC 1.1.1.394)
  4-Methyl-5-nitrocatechol + this compound + Oxygen + H+ <=> 2-Hydroxy-5-methylquinone + NAD+ + Nitrite + H2O (R11150, EC 1.14.13.210)
  Rifampicin + this compound + Oxygen + H+ <=> 2-Hydroxy-2,27-secorifampicin + NAD+ + H2O (R11151, EC 1.14.13.211)
  1,3,7-Trimethyluric acid + this compound + H+ + Oxygen <=> 1,3,7-Trimethyl-5-hydroxyisourate + NAD+ + H2O (R11153, EC 1.14.13.212)
  Protoasukamycin + this compound + H+ + Oxygen <=> 4-Hydroxyprotoasukamycin + NAD+ + H2O (R11155, EC 1.14.13.215)
  Asperlicin C + this compound + H+ + Oxygen <=> Asperlicin E + NAD+ + H2O (R11156, EC 1.14.13.216)
  Protodeoxyviolaceinic acid + this compound + H+ + Oxygen <=> Protoviolaceinic acid + NAD+ + H2O (R11158, EC 1.14.13.217)
  Dibenzothiophene-5,5-dioxide + Reduced FMN + Oxygen + this compound <=> 2'-Hydroxybiphenyl-2-sulfinate + FMN + H2O + NAD+ + H+ (R11164, EC 1.14.14.22)
  4-Hydroxyisophthalate + Oxygen + this compound + H+ <=> 3,4-Dihydroxybenzoate + H2O + NAD+ + CO2 (R11197, EC 1.14.13.-)
  (S)-2,3,4,5-Tetrahydropyridine-2-carboxylate + NAD+ + 2 H2O <=> L-2-Aminoadipate + this compound + H+ (R11231, EC 1.2.1.31)
  5-epi-Valiolone 7-phosphate + this compound + H+ <=> 5-epi-Valiolol 7-phosphate + NAD+ (R11243, EC 1.1.1.-)
  Ribostamycin + NAD+ <=> 3''-Oxoribostamycin + this compound + H+ (R11265, EC 1.1.1.-)
  Gentamicin A2 + NAD+ <=> 3''-Oxogentamicin A2 + this compound + H+ (R11290, EC 1.1.1.-)
  (2S,3R)-2-Hydroxy-3-(indol-3-yl)butanoate + NAD+ <=> (R)-3-(Indol-3-yl)-2-oxobutyrate + this compound + H+ (R11336, EC 1.1.1.397)
  (R)-2-Hydroxyglutarate + NAD+ <=> 2-Oxoglutarate + this compound + H+ (R11337, EC 1.1.1.399)
  2-Methylpropane-1,2-diol + NAD+ <=> 2-Hydroxy-2-methylpropanal + this compound + H+ (R11338, EC 1.1.1.400)
  2-Dehydro-3-deoxy-L-rhamnonate + NAD+ <=> 2,4-Diketo-3-deoxy-L-fuconate + this compound + H+ (R11339, EC 1.1.1.401)
  D-Threitol + NAD+ <=> D-Erythrulose + this compound + H+ (R11342, EC 1.1.1.403)
  5-Methylphenazine-1-carboxylate + this compound + Oxygen <=> Pyocyanine + NAD+ + CO2 + H2O (R11346, EC 1.14.13.218)
  Resorcinol + this compound + H+ + Oxygen <=> Benzene-1,2,4-triol + NAD+ + H2O (R11347, EC 1.14.13.220)
  2-Hydroxy-2-methylpropanal + NAD+ + H2O <=> 2-Hydroxy-2-methylpropanoate + this compound + H+ (R11350, EC 1.2.1.98)
  Protoviolaceinic acid + Oxygen + this compound + H+ <=> Violaceinic acid + NAD+ + H2O (R11373, EC 1.14.13.224)
  Protodeoxyviolaceinic acid + Oxygen + this compound + H+ <=> Deoxyviolaceinic acid + NAD+ + H2O (R11374, EC 1.14.13.224)
  Aurachin C + this compound + H+ + Oxygen <=> 4-Hydroxy-2-methyl-3-oxo-4-[(2E,6E)-farnesyl]-3,4-dihydroquinoline 1-oxide + NAD+ + H2O (R11382, EC 1.14.13.222)
  Aurachin C + this compound + H+ + Oxygen <=> Aurachin C epoxide + NAD+ + H2O (R11384, EC 1.14.13.222)
  3-Hydroxy-4-methylanthranilyl-[aryl-carrier protein] + this compound + H+ + Oxygen <=> 3,5-Dihydroxy-4-methylanthranilyl-[aryl-carrier protein] + NAD+ + H2O (R11424, EC 1.14.13.223)
  Butane + this compound + H+ + Oxygen <=> 1-Butanol + NAD+ + H2O (R11448, EC 1.14.13.230)
  dTDP-glucose + 2 NAD+ + H2O <=> dTDP-D-glucuronate + 2 this compound + 2 H+ (R11471, EC 1.1.1.-)
  dTDP-D-glucuronate + NAD+ <=> dTDP-4-oxo-alpha-D-xylose + CO2 + this compound + H+ (R11472, EC 1.1.1.-)
  Phenazine-1-carboxylate + this compound + Oxygen + H+ <=> 1-Hydroxyphenazine + NAD+ + CO2 + H2O (R11578, EC 1.14.13.218)
  Tetrachlorohydroquinone + NAD+ <=> Chloranil + this compound + H+ (R11585, EC 1.1.1.404)
  Galactitol + NAD+ <=> L-Tagatose + this compound + H+ (R11637, EC 1.1.1.406)
  D-Altritol + NAD+ <=> D-Tagatose + this compound + H+ (R11638, EC 1.1.1.407)
  N-[(2S)-2-Amino-2-carboxyethyl]-L-glutamate + NAD+ + H2O <=> 2-Oxoglutarate + L-2,3-Diaminopropanoate + this compound + H+ (R11655, EC 1.5.1.51)
  4-Keto-2-undecylpyrroline + this compound + H+ <=> 2-Undecylpyrrole + NAD+ + H2O (R11666)
  4-Hydroxy-2,2'-bipyrrole-5-methanol + NAD+ <=> 4-Hydroxy-2,2'-bipyrrole-5-carbaldehyde + this compound + H+ (R11669)
  Dihydrocaffeoyl-CoA + 2 NAD+ + 2 Reduced ferredoxin <=> Caffeoyl-CoA + 2 this compound + 2 Oxidized ferredoxin (R11674, EC 1.3.1.108)
  Butanoyl-CoA + 2 NAD+ + 2 Reduced ferredoxin <=> Crotonoyl-CoA + 2 this compound + 2 Oxidized ferredoxin (R11675, EC 1.3.1.109)
  Lactate + 2 NAD+ + 2 Reduced ferredoxin <=> Pyruvate + 2 this compound + 2 Oxidized ferredoxin (R11676, EC 1.1.1.436)
  (2S)-3-Sulfolactaldehyde + NAD+ + H2O <=> (S)-3-Sulfolactate + this compound + H+ (R11677, EC 1.2.1.97)
  Narcotoline hemiacetal + NAD+ <=> Narcotoline + this compound + H+ (R11696, EC 1.1.1.415)
  4-Phospho-D-threonate + NAD+ <=> Glycerone phosphate + this compound + CO2 + H+ (R11724, EC 1.1.1.408)
  4-Phospho-D-erythronate + NAD+ <=> Glycerone phosphate + CO2 + this compound + H+ (R11726, EC 1.1.1.409)
  Indole-3-acetate + this compound + H+ + Oxygen <=> (2-Hydroxy-1H-indol-3-yl)acetate + NAD+ + H2O (R11730, EC 1.14.13.235)
  2,5-Dioxopentanoate + NAD+ + H2O <=> 2-Oxoglutarate + this compound + H+ (R11768, EC 1.2.1.-)
  2,4,6/3,5-Pentahydroxycyclohexanone + NAD+ <=> 3-Dehydro-scyllo-inosose + this compound + H+ (R11770, EC 1.1.1.-)
  2 Formate + NAD+ + 2 Oxidized ferredoxin <=> 2 CO2 + this compound + H+ + 2 Reduced ferredoxin (R11818, EC 1.17.1.11)
  L-Carnitine + this compound + H+ + Oxygen <=> (3R)-3-Hydroxy-4-oxobutanoate + Trimethylamine + NAD+ + H2O (R11875, EC 1.14.13.239)
  2 4-Sulfanylbutanoate + NAD+ <=> 4,4'-Disulfanediyldibutanoate + this compound + H+ (R11876, EC 1.8.1.20)
  Vinyl chloride + this compound + H+ + Oxygen <=> Chloroethylene oxide + NAD+ + H2O (R11901, EC 1.14.13.69)
  Ubiquinone + this compound + H+ + 4 H+ <=> Ubiquinol + NAD+ + 4 H+ (R11945, EC 7.1.1.2)
  cis-3-[2,2-Dichloro-1-(4-chlorophenyl)vinyl]-6-chlorocyclohexa-3,5-diene-1,2-diol + NAD+ <=> 1,1-Dichloro-2-(dihydroxy-4'-chlorophenyl)-2-(4'-chlorophenyl)ethylene + this compound + H+ (R12025, EC 1.3.1.-)
  Anthranilate + N,N-Dimethyl-1,4-phenylenediamine + 2 NAD+ <=> Methyl red + 2 this compound + 2 H+ (R12035, EC 1.7.1.17)
  Aurachin B + this compound + H+ + Oxygen <=> Aurachin B epoxide + NAD+ + H2O (R12053, EC 1.14.13.-)
  3-Oxocholan-24-oyl-CoA + NAD+ <=> 3-Oxochol-4-en-24-oyl-CoA + this compound + H+ (R12105, EC 1.3.1.114)
  3-Oxochol-4-en-24-oyl-CoA + NAD+ <=> 3-Oxochola-4,6-dien-24-oyl-CoA + this compound + H+ (R12106, EC 1.3.1.114)
  12alpha-Hydroxy-3-oxocholan-24-oyl-CoA + NAD+ <=> 12alpha-Hydroxy-3-oxochol-4-en-24-oyl-CoA + this compound + H+ (R12107, EC 1.3.1.114)
  12alpha-Hydroxy-3-oxochol-4-en-24-oyl-CoA + NAD+ <=> 12alpha-Hydroxy-3-oxochola-4,6-dien-24-oyl-CoA + this compound + H+ (R12108, EC 1.3.1.114)
  7alpha,12alpha-Dihydroxy-3-oxochol-24-oyl-CoA + NAD+ <=> 7alpha,12alpha-Dihydroxy-3-oxochol-4-en-24-oyl-CoA + this compound + H+ (R12109, EC 1.3.1.115)
  7alpha-Hydroxy-3-oxochol-24-oyl-CoA + NAD+ <=> 7alpha-Hydroxy-3-oxochol-4-en-24-oyl-CoA + this compound + H+ (R12110, EC 1.3.1.115)
  7beta-Hydroxy-3-oxochol-24-oyl-CoA + NAD+ <=> 7beta-Hydroxy-3-oxochol-4-en-24-oyl-CoA + this compound + H+ (R12111, EC 1.3.1.116)
  L-Galactonate + NAD+ <=> D-Tagaturonate + this compound + H+ (R12146, EC 1.1.1.414)
  5-Aminopentanal + NAD+ + H2O <=> 5-Aminopentanoate + this compound + H+ (R12215, EC 1.2.1.19)
  Meromycolyl-[acyl-carrier protein] + NAD+ <=> trans-Delta2-Meromycolyl-[acyl-carrier protein] + this compound + H+ (R12236, EC 1.3.1.118)
  (R)-(Indol-3-yl)lactate + NAD+ <=> Indolepyruvate + this compound + H+ (R12256, EC 1.1.1.110)
  Isopyridoxal + NAD+ + H2O <=> 3-Hydroxy-4-hydroxymethyl-2-methylpyridine-5-carboxylate + this compound + H+ (R12265, EC 1.2.1.102)
  Dimethyl sulfide + this compound + H+ + Oxygen <=> Dimethyl sulfoxide + NAD+ + H2O (R12319, EC 1.14.13.245)
  Dimethyl sulfoxide + this compound + H+ + Oxygen <=> Dimethyl sulfone + NAD+ + H2O (R12320, EC 1.14.13.245)
  Acetyl-CoA + n Malonyl-CoA + n NADPH + n NADH + 2n H+ <=> Long-chain acyl-CoA + n CoA + n CO2 + n NADP+ + n NAD+ + n H2O (R12328, EC 2.3.1.-)
  6 Malonyl-CoA + 5 NADPH + this compound + 6 H+ <=> (2E,5S,6E,8E,10E)-5-Hydroxydodeca-2,6,8,10-tetraenal + 6 CoA + 5 NADP+ + NAD+ + 6 CO2 + 4 H2O (R12337, EC 2.3.1.281)
  3beta-Hydroxy-4,4-dimethylsteroid + this compound + H+ + Oxygen <=> 3beta-Hydroxy-4beta-hydroxymethyl-4alpha-methylsteroid + NAD+ + H2O (R12357, EC 1.14.13.246)
  3beta-Hydroxy-4beta-hydroxymethyl-4alpha-methylsteroid + this compound + H+ + Oxygen <=> 3beta-Hydroxy-4beta-formyl-4alpha-methylsteroid + NAD+ + 2 H2O (R12358, EC 1.14.13.246)
  3beta-Hydroxy-4beta-formyl-4alpha-methylsteroid + this compound + H+ + Oxygen <=> 3beta-Hydroxy-4alpha-methylsteroid-4beta-carboxylate + NAD+ + H2O (R12359, EC 1.14.13.246)
  3beta-Hydroxy-4,4-dimethylsteroid + 3 this compound + 3 H+ + 3 Oxygen <=> 3beta-Hydroxy-4alpha-methylsteroid-4beta-carboxylate + 3 NAD+ + 4 H2O (R12360, EC 1.14.13.246)
  3beta-Hydroxy-4alpha-methylsteroid-4beta-carboxylate + NAD+ <=> 4alpha-Methyl-3-oxosteroid + this compound + CO2 + H+ (R12361, EC 1.1.1.417)
  3beta-Hydroxysteroid-4alpha-carboxylate + NAD+ <=> 3-Oxosteroid + this compound + CO2 + H+ (R12366, EC 1.1.1.170, 1.1.1.418)
  3beta-Hydroxy-4beta,14alpha-dimethyl-9beta,19-cyclo-5alpha-ergost-24(24(1))-en-4alpha-carboxylate + NAD+ <=> Cycloeucalenone + this compound + CO2 + H+ (R12371, EC 1.1.1.418)
  3beta-Hydroxyergosta-7,24(24(1))-dien-4alpha-carboxylate + NAD+ <=> Episterone + this compound + CO2 + H+ (R12375, EC 1.1.1.418)
  4alpha-Carboxy-stigmasta-7,24(24(1))-dien-3beta-ol + NAD+ <=> Avenastenone + this compound + CO2 + H+ (R12376, EC 1.1.1.418)
  2 Methanethiol + NAD+ <=> Dimethyl disulfide + this compound + H+ (R12457, EC 1.8.1.21)
  (+)-cis,cis-Nepetalactol + NAD+ <=> (+)-cis,cis-Nepetalactone + this compound + H+ (R12483, EC 1.1.1.419)
  cis-trans-Nepetalactol + NAD+ <=> Nepetalactone cis-trans-form + this compound + H+ (R12484, EC 1.1.1.419)
  D-Apiofuranose + NAD+ <=> D-Apionolactone + this compound + H+ (R12502, EC 1.1.1.420)
  D-Apionate + NAD+ <=> 3-Oxoisoapionate + this compound + H+ (R12503, EC 1.1.1.421)
  Stachydrine + this compound + H+ + Oxygen <=> N-Methyl-L-proline + Formaldehyde + NAD+ + H2O (R12511, EC 1.14.13.247)
  (6E)-8-Oxogeranial + this compound + H+ <=> (S)-8-Oxocitronellyl enol + NAD+ (R12517, EC 1.3.1.122)
  (+)-(1S,2S)-Pseudoephedrine + NAD+ <=> (S)-2-(Methylamino)-1-phenylpropan-1-one + this compound + H+ (R12522, EC 1.1.1.422)
  4-Amino-4-deoxyprephenate + NAD+ <=> 3-(4-Aminophenyl)pyruvate + this compound + CO2 + H+ (R12523, EC 1.3.1.121)
  FMN-N5-oxide + this compound <=> FMN + H2O + NAD+ + H+ (R12539, EC 1.14.14.22, 1.14.99.46)
  Uracil + Reduced FMN + Oxygen + this compound <=> Ureidoacrylate + H2O + FMN + NAD+ + H+ (R12544, EC 1.14.99.46)
  Thymine + Reduced FMN + Oxygen + this compound <=> Methylureidoacrylate + H2O + FMN + NAD+ + H+ (R12546, EC 1.14.99.46)
  5,10-Methylenetetrahydrofolate + tRNA containing uridine at position 54 + this compound + H+ <=> Tetrahydrofolate + tRNA containing ribothymidine at position 54 + NAD+ (R12548, EC 2.1.1.74)
  Ephedrine + NAD+ <=> (S)-2-Methylamino-1-phenylpropan-1-one + this compound + H+ (R12560, EC 1.1.1.423)
  this compound + ROOH + H+ <=> NAD+ + H2O + ROH (R12579, EC 1.11.1.26)
  NADPH + H2O <=> this compound + Orthophosphate (R12587, EC 3.1.3.108)
  Levoglucosan + NAD+ <=> 3-Dehydrolevoglucosan + this compound + H+ (R12713, EC 1.1.1.425)
  UDP-2-acetamido-4-dehydro-2,6-dideoxyglucose + this compound + H+ <=> UDP-2-acetamido-2,6-dideoxy-alpha-D-glucose + NAD+ (R12760, EC 1.1.1.426)
  D-Glyceraldehyde 3-phosphate + Arsenate ion + NAD+ <=> 1-Arsono-3-phospho-D-glycerate + this compound (R12785, EC 1.2.1.107)
  Coumarin + this compound + H+ <=> Dihydrocoumarin + NAD+ (R12838)
  N(omega)-Methyl-L-arginine + 2 this compound + 2 H+ + 3 Oxygen <=> N(delta)-Hydroxy-N(omega)-methyl-N(omega)-nitroso-L-citrulline + 2 NAD+ + 3 H2O (R12921, EC 1.14.13.250)
  N(omega)-Methyl-L-arginine + this compound + H+ + Oxygen <=> N(delta)-Hydroxy-N(omega)-methyl-L-arginine + NAD+ + H2O (R12922, EC 1.14.13.250)
  N(delta)-Hydroxy-N(omega)-methyl-L-arginine + this compound + H+ + Oxygen <=> N(delta),N'(omega)-Dihydroxy-N(omega)-methyl-L-arginine + NAD+ + H2O (R12923, EC 1.14.13.250)
  (8S)-8-Amino-7-oxononanoate + Protein lysine + this compound + H+ <=> [Protein]-N6-[(2S,3R)-2-amino-8-carboxyoctan-3-yl]-L-lysine + H2O + NAD+ (R12952, EC 2.6.1.121)
  [Protein]-N6-[(2S,3R)-2-amino-8-carboxyoctan-3-yl]-L-lysine + CO2 + H2O + NAD+ <=> (7R,8S)-8-Amino-7-(carboxyamino)nonanoate + [Protein]-(S)-2-amino-6-oxohexanoate + this compound + H+ (R12953, EC 2.6.1.121)
  (2R)-2-Hydroxy-4-(methylsulfanyl)butanoate + NAD+ <=> 4-Methylthio-2-oxobutanoic acid + this compound + H+ (R12964, EC 1.1.1.428)
  alpha-L-Arabinopyranose + NAD+ <=> L-Arabinono-1,4-lactone + this compound + H+ (R12971, EC 1.1.1.376)
  Adenine + NAD+ + H2O <=> 8-Hydroxyadenine + this compound + H+ (R12987, EC 1.17.1.4)
  8-Hydroxyadenine + NAD+ + H2O <=> 2,8-Dihydroxyadenine + this compound + H+ (R12988, EC 1.17.1.4)
  2-Hydroxyethanesulfonate + NAD+ <=> Sulfoacetaldehyde + this compound + H+ (R13009, EC 1.1.1.433)
  Betaine + this compound + H+ + Oxygen <=> N,N-Dimethylglycine + NAD+ + Formaldehyde + H2O (R13016, EC 1.14.13.251)
  Secondary-alkyl amine + NAD+ + H2O <=> Ketone + this compound + Ammonia + H+ (R13021, EC 1.4.1.28)
  Androstan-3alpha,17beta-diol + NAD+ <=> Androsterone + this compound + H+ (R13039, EC 1.1.1.51, 1.1.1.-)
  11alpha-Hydroxy-9,15-dioxoprostanoate + NAD+ <=> (13E)-11alpha-Hydroxy-9,15-dioxoprost-13-enoate + this compound + H+ (R13041, EC 1.3.1.48)
  (R)-Lactate + 2 NAD+ + 2 Reduced ferredoxin <=> Pyruvate + 2 this compound + 2 Oxidized ferredoxin (R13049, EC 1.1.1.436)
  (S)-Lactate + 2 NAD+ + 2 Reduced ferredoxin <=> Pyruvate + 2 this compound + 2 Oxidized ferredoxin (R13050, EC 1.1.1.436)
  Taxifolin + this compound + H+ <=> 2-Hydroxy-1-(2,4,6-trihydroxyphenyl)-3-(3,4-dihydroxyphenyl)propan-1-one + NAD+ (R13070)
  Dihydrokaempferol + this compound + H+ <=> 2-Hydroxy-1-(2,4,6-trihydroxyphenyl)-3-(4-hydroxyphenyl)propan-1-one + NAD+ (R13071)
  Eriodictyol + this compound + H+ <=> 3-Hydroxyphloretin + NAD+ (R13072)
  Naringenin + this compound + H+ <=> Phloretin + NAD+ (R13073)
  (-)-3-exo-Hydroxycamphor + NAD+ <=> (-)-Bornane-2,5-dione + this compound + H+ (R13093, EC 1.1.1.327)
  Propanoate + NAD+ <=> Acrylic acid + this compound + H+ (R13136, EC 1.3.1.125)
  NADPH + NAD+ + H+ <=> NADP+ + this compound + H+ (R13176, EC 7.1.1.1)
  (R)-Acetoin + CoA + NAD+ <=> Acetaldehyde + Acetyl-CoA + this compound + H+ (R13177, EC 2.3.1.190)
  3 ATP + NADPH + 3 CO2 + HCO3- + this compound + 4 Reduced ferredoxin + Hydroquinone + 6 H+ <=> 3 ADP + NADP+ + Oxaloacetate + 3 Orthophosphate + NAD+ + 4 Oxidized ferredoxin + Quinone + H2O (R13206)
  3 ATP + NADPH + 4 CO2 + this compound + 4 Reduced ferredoxin + Hydroquinone + 6 H+ <=> 2 ADP + AMP + NADP+ + Oxaloacetate + 2 Orthophosphate + Diphosphate + NAD+ + 4 Oxidized ferredoxin + Quinone (R13207)
  ATP + 2 NADPH + 2 CO2 + CoA + this compound + 2 Reduced ferredoxin + 5 H+ <=> ADP + 2 NADP+ + Acetyl-CoA + Orthophosphate + NAD+ + 2 Oxidized ferredoxin + 2 H2O (R13208)
  4 ATP + 5 NADPH + 2 HCO3- + CoA + NAD+ + 4 H+ <=> 2 ADP + 2 AMP + 5 NADP+ + Acetyl-CoA + 2 Orthophosphate + 2 Diphosphate + this compound + H2O (R13211)
  5alpha-Pregnan-17alpha-ol-3,20-dione + this compound + H+ <=> 5alpha-Pregnane-3alpha,17alpha-diol-20-one + NAD+ (R13216, EC 1.1.1.239, 1.1.1.357)
  5alpha-Androstane-3,17-dione + this compound + H+ <=> Dihydrotestosterone + NAD+ (R13221, EC 1.1.1.51)
  3 ATP + NADPH + 3 CO2 + HCO3- + 2 this compound + 4 Reduced ferredoxin + 7 H+ <=> 3 ADP + NADP+ + Oxaloacetate + 3 Orthophosphate + 2 NAD+ + 4 Oxidized ferredoxin + H2O (R13222)
  2-epi-5-epi-Valiolone + NAD+ <=> Demethylgadusol + this compound + H+ (R13233, EC 1.3.1.126)
  Acetyl-CoA + n Malonyl-CoA + n NADPH + n NADH + 2n H+ <=> Very-long-chain acyl-CoA + n CoA + n CO2 + n NADP+ + n NAD+ + n H2O (R13255, EC 2.3.1.-)
  Long-chain acyl-[acyl-carrier protein] + NAD+ <=> Long-chain trans-2-enoyl-[acyl-carrier protein] + this compound + H+ (R13261, EC 1.3.1.118)
  Very-long-chain acyl-[acyl-carrier protein] + NAD+ <=> Very-long-chain trans-2-enoyl-[acyl-carrier protein] + this compound + H+ (R13265, EC 1.3.1.118)
  Ultra-long-chain mono-unsaturated acyl-[acyl-carrier protein] + NAD+ <=> Ultra-long-chain mono-unsaturated trans-2-enoyl-[acyl-carrier protein] + this compound + H+ (R13269, EC 1.3.1.118)
  Ultra-long-chain di-unsaturated acyl-[acyl-carrier protein] + NAD+ <=> Ultra-long-chain di-unsaturated trans-2-enoyl-[acyl-carrier protein] + this compound + H+ (R13273, EC 1.3.1.118)
  cis-4-Hydroxycyclohexane-1-carboxylate + NAD+ <=> 4-Oxocyclohexanecarboxylate + this compound + H+ (R13283, EC 1.1.1.438)
  Polyprenol + NAD+ <=> ditrans,polycis-Polyprenal + this compound + H+ (R13402, EC 1.1.1.441)
  2-Polyprenyl-3-methyl-6-methoxy-1,4-benzoquinone + this compound + Oxygen <=> 2-Polyprenyl-3-methyl-5-hydroxy-6-methoxy-1,4-benzoquinone + NAD+ + H2O (R13408, EC 1.14.13.253)
  24-Hydroxy-3-oxocholest-4-en-26-oyl-CoA + NAD+ <=> 3,24-Dioxocholest-4-en-26-oyl-CoA + this compound + H+ (R13466, EC 1.1.1.-)
  (22S)-Hydroxy-3-oxochol-4-en-24-oyl-CoA + NAD+ <=> 3,22-Dioxochol-4-en-24-oyl-CoA + this compound + H+ (R13470, EC 1.1.1.-)
  Long-chain acyl-CoA + 2 this compound + 2 H+ <=> Long-chain alcohol + 2 NAD+ + CoA (R13539, EC 1.2.1.108)
  Sulfoacetaldehyde + NAD+ + CoA <=> Sulfoacetyl-CoA + this compound + H+ (R13565)
  6-Sulfo-alpha-D-quinovose + NAD+ <=> 6-Deoxy-6-sulfo-D-glucono-1,5-lactone + this compound + H+ (R13567, EC 1.1.1.390)
  6-Sulfo-beta-D-quinovose + NAD+ <=> 6-Deoxy-6-sulfo-D-glucono-1,5-lactone + this compound + H+ (R13568, EC 1.1.1.390)
  3-Oxopropane-1-sulfonate + this compound + H+ <=> 3-Hydroxypropane-1-sulfonate + NAD+ (R13571, EC 1.1.1.-)
  3-Oxopropane-1-sulfonate + CoA + NAD+ <=> 3-Sulfopropionyl-CoA + this compound + H+ (R13573, EC 1.2.1.-)
  2-Oxo-3-hydroxypropane-1-sulfonate + this compound + H+ <=> (R)-2,3-Dihydroxypropane-1-sulfonate + NAD+ (R13575, EC 1.1.1.-)

Pathways
  Oxidative phosphorylation (map00190)
  Metabolic pathways (map01100)
  Calcium signaling pathway (map04020)
  Thermogenesis (map04714)
  Aldosterone synthesis and secretion (map04925)

Modules
  NADH:ubiquinone oxidoreductase, mitochondria (M00142)
  NADH dehydrogenase (ubiquinone) Fe-S protein/flavoprotein complex, mitochondria (M00143)
  NADH:quinone oxidoreductase, prokaryotes (M00144)
  NAD(P)H:quinone oxidoreductase, chloroplasts and cyanobacteria (M00145)
  NADH dehydrogenase (ubiquinone) 1 alpha subcomplex (M00146)
  NADH dehydrogenase (ubiquinone) 1 beta subcomplex (M00147)

Networks
  Alzheimer disease (nt06460)
  Parkinson disease (nt06463)
  Amyotrophic lateral sclerosis (nt06464)
  Pathways of neurodegeneration (nt06466)
  Efferocytosis (nt06535)

Name of this compound: NADH
KEGG compound C00004

Cross-references
  CAS: 58-68-4
  PubChem: 3306
  ChEBI: 16908
  KNApSAcK: C00019343
  PDB-CCD: NAI[PDBj]
  J-GLOBAL: J213.546I
